9 reactions in ModelSEED biochemistry, ordered through shared intermediates.

1. (R)-Mevalonate:NADP+ oxidoreductase (CoA acylating) (rxn01501): 2 NADP + CoA + Mevalonic acid <=> 2 NADPH + 2 H+ + HMG-CoA. EC 1.1.1.34; dG'0 3.8 +/- 0.6 kcal/mol (eQuilibrator)
2. ATP:(R)-mevalonate 5-phosphotransferase (rxn01607): ATP + Mevalonic acid <=> ADP + H+ + 5-phosphomevalonate. EC 2.7.1.36; dG'0 -2.5 +/- 0.5 kcal/mol (eQuilibrator)
3. phosphomevalonate decarboxylase (rxn20838): H+ + 5-phosphomevalonate => H2O + CO2 + Isopentenyl phosphate
4. isopentenyl phosphate kinase (rxn20839): ATP + Isopentenyl phosphate <=> ADP + Isopentenyldiphosphate. EC 2.7.4.-, 2.7.4.26; dG'0 -0.4 +/- 1.5 kcal/mol (dGPredictor)
5. Isopentenyl-diphosphate delta3-delta2-isomerase (rxn00830): Isopentenyldiphosphate <=> DMAPP. EC 5.3.3.2; dG'0 -1.2 +/- 0.0 kcal/mol (openTECR)
6. unnamed reaction (rxn43338): CoA => 2 Acetyl-CoA
7. Acetyl-CoA:acetyl-CoA C-acetyltransferase (rxn00178): 2 Acetyl-CoA <=> CoA + Acetoacetyl-CoA. EC 2.3.1.9; dG'0 5.7 +/- 0.6 kcal/mol (openTECR)
8. acetyl-CoA:acetoacetyl-CoA C-acetyltransferase (thioester-hydrolysing, carboxymethyl-forming) (rxn01454): H2O + Acetyl-CoA + Acetoacetyl-CoA => CoA + H+ + HMG-CoA. EC 2.3.3.10, 4.1.3.5; dG'0 -6.2 +/- 0.6 kcal/mol (eQuilibrator)
9. unnamed reaction (rxn40324): ATP + 5-phosphomevalonate => ADP + Phosphate + CO2 + Isopentenyl phosphate. EC 4.1.1.99

These steps belong to the MetaCyc pathway mevalonate pathway II (archaea).
Classes: Mevalonate Pathways; Isopentenyl Diphosphate Biosynthesis; Hemiterpene Biosynthesis; Terpenoid Biosynthesis; Secondary Metabolite Biosynthesis